Ortholog: protein SYS1
KEGG ortholog K20318
Symbol: SYS1

[Functional classification]
  KEGG Orthology (KO) > Brite Hierarchies > Protein families: genetic information processing > Membrane trafficking
  Membrane trafficking > Endosome - Golgi transport > Others > Others

[Genes in model organisms]
  Homo sapiens (human): SYS1
  Mus musculus (house mouse): Sys1
  Drosophila melanogaster (fruit fly): Sys1
  Caenorhabditis elegans (nematode): T03F1.12
  Saccharomyces cerevisiae (budding yeast): SYS1
  Arabidopsis thaliana (thale cress): AT1G79985
  Rattus norvegicus (rat): Sys1
  Danio rerio (zebrafish): sys1
  Oryza sativa japonica (Japanese rice): 4326384

[References]
  Behnia R et al. Targeting of the Arf-like GTPase Arl3p to the Golgi requires N-terminal acetylation and the membrane protein Sys1p. Nat Cell Biol 6:405-13 (2004) doi:10.1038/ncb1120
